3-hydroxypalmitoyl-acp (cpd16858) in ModelSEED biochemistry

Formed in:
- NADPH + H+ + 3-oxohexadecanoyl-acp <=> NADP + 3-hydroxypalmitoyl-acp (rxn12944)
Consumed in:
- 3-hydroxypalmitoyl-acp <=> H2O + (2E)-Hexadecenoyl-[acp] (rxn12994)